Organism: Bacillus subtilis 168
Source: DBTBS 4.1

Genes
Genes Synonyms Direction Genome position Function COG ID
dgk yaaG - 23146..23769 COG1428F
dck yaaF - 22496..23149 COG1428F

Operon evidence: Northern blotting; downstream genes are on the opposite strand
Reference: BSORF

Promoters

No Data

Terminator

Terminator sequence Absolute position Position from stop codon Free energy [kcal/mol] Downstream of
AAAAAGTGAATCTCAGTCGAGATTCACTTTTTCTTTAAAATA
     >>>>>>>>>    <<<<<<<<<
22478..22499
-3..18
-14.7
dck

Regulated operon: dgk-dck
